# Testosterone ketolaurate (USAN/INN)
KEGG drug D06085

Properties
Formula: C31H48O4
Exact mass: 484.3553
Mol weight: 484.71

Efficacy
Replenisher (androgen), Androgen receptor agonist

Targets
NR3C4 (AR)

Pathways of the targets
Oocyte meiosis (hsa04114)

Class
Hormonal agent
DG01590  Androgen receptor agonist
DG02006  Testosterone

Classification
Anatomical Therapeutic Chemical (ATC) classification > G GENITO URINARY SYSTEM AND SEX HORMONES > G03 SEX HORMONES AND MODULATORS OF THE GENITAL SYSTEM > G03B ANDROGENS > G03BA 3-oxoandrosten (4) derivatives > G03BA03 Testosterone
Drug groups > Hormonal agent > DG01590  Androgen receptor agonist > DG00460  Testosterone
Drug groups > Hormonal agent > DG02006  Testosterone > DG00460  Testosterone
Target-based classification of drugs > Nuclear receptors > Estrogen like receptors > 3-Ketosteroid receptor > NR3C4 (AR)

Comment
ATC code: G03BA03
Chemical structure group: DG00460
Product (DG00460): D00075<US> D00957<US> D00958<JP/US> D06087<US>

Cross-references
CAS: 5874-98-6
PubChem: 47207743
ChEBI: 188784
LigandBox: D06085
NIKKAJI: J8.301A
